Regulog: RbsR2 - Rhizobiales
Species: Rhizobiales
Database: RegPrecise 3
Biological process: Ribose utilization
Effector: Ribose
Regulator family: LacI
Regulator type: Transcription factor
Regulation mode: repressor
Genomes: Agrobacterium tumefaciens str. C58 (Cereon) (6 genes); Rhizobium leguminosarum bv. viciae 3841 (9 genes)
Most common sites: CTTGTAAACCGGTTTAGTAA, TTAGTAAATCGCTTTACAAA, CTTGTAAAGCGCTTTACTAA, TTACTAAACCGCTTTACAAT

Regulated gene orthologs, most conserved first:
- rbsR2 (Transcriptional repressor of ribose utilization, LacI family): 2 of 2 genomes (Atu3062, pRL90226)
- rbsA (Ribose ABC transporter, periplasmic ribose-binding protein rbsA): 2 of 2 genomes (Atu3063, pRL90225)
- rbsB (Ribose ABC transporter, ATP-binding protein rbsB): 2 of 2 genomes (Atu3064, pRL90224)
- rbsC (Ribose ABC transporter, inner membrane protein rbsC): 2 of 2 genomes (Atu3065, pRL90223)
- COG1735 (phosphotriesterase-like protein): 2 of 2 genomes (Atu3066, pRL90222)
- COG5426 (Uncharacterized membrane protein): 2 of 2 genomes (Atu3067, pRL90221)
- SSF51366 (Ribulose-phosphate binding barrel): 1 of 2 genomes (pRL90220)
- tenA (Thiaminase II (EC 3.5.99.2)): 1 of 2 genomes (pRL90219)
- rbsK (Ribokinase (EC 2.7.1.15)): 1 of 2 genomes (pRL90218)
